Organism: Homo sapiens
Source: miRTarBase
Content: experimentally tested microRNA to target interactions; genes are those of the organism named

Weak evidence from HITS-CLIP, PMID 19536157 (9):
ARL6IP4 CCDC106 CHSY1 DLEU1 GDF7 NKPD1 NLRC5 PTK2B STUM

Weak evidence from HITS-CLIP, PMID 23313552 (9):
- AGTRAP (angiotensin II receptor associated protein)
- EIF3L (eukaryotic translation initiation factor 3 subunit L)
- MRNIP (MRN complex interacting protein)
- PIM1 (Pim-1 proto-oncogene, serine/threonine kinase)
- RPL37A (ribosomal protein L37a)
- SNRPD3 (small nuclear ribonucleoprotein D3 polypeptide)
- TANGO2 (transport and golgi organization 2 homolog)
- TTC21B (tetratricopeptide repeat domain 21B)
- ZNF185 (zinc finger protein 185 with LIM domain)

Weak evidence from HITS-CLIP, PMID 23706177 (1):
- SLC11A2 (solute carrier family 11 member 2)

Weak evidence from HITS-CLIP, PMID 23824327 (23):
ANGPT4, ATP1B4, CD84, CDNF, CPE, DHTKD1, ELP6, ERCC6L, EXOSC2, FAT3, GGCX, GNL1, IFNAR2, KLHL26, LINC00598, LONRF2, NAV1, PDE3A, RNF24, TAB1, UNC13D, WDR13, ZNF284

Weak evidence from HITS-CLIP, PMID 27418678 (2):
- FXN (frataxin)
- MATN3 (matrilin 3)

Weak evidence from HITS-CLIP, PMID 28735896 (2):
AKR1A1, MYH15

Weak evidence from PAR-CLIP, PMID 20371350 (9):
- TBC1D4 (TBC1 domain family member 4)
- SLC18B1 (solute carrier family 18 member B1)
- TMCC1 (transmembrane and coiled-coil domain family 1)
- MIDN (midnolin)
- SMAD5 (SMAD family member 5)
- LINC02907 (long independently transcribed non-coding RNA 2907)
- AMER2 (APC membrane recruitment protein 2)
- RBM23 (RNA binding motif protein 23)
- PTBP1 (polypyrimidine tract binding protein 1)

Weak evidence from PAR-CLIP, PMID 21572407 (5):
ATXN1 DCUN1D3 HAND1 PPP1R12A SUMO1

Weak evidence from PAR-CLIP, PMID 22012620 (1):
- S100A2 (S100 calcium binding protein A2)

Weak evidence from PAR-CLIP, PMID 22100165 (1):
- APCDD1 (APC down-regulated 1)

Weak evidence from PAR-CLIP, PMID 22291592 (3):
EDAR, MAP1LC3B, MRPL12

Weak evidence from PAR-CLIP, PMID 23446348 (6):
- ZXDB (zinc finger X-linked duplicated B)
- CREBZF (CREB/ATF bZIP transcription factor)
- ZDHHC18 (zDHHC palmitoyltransferase 18)
- PPP1R15B (protein phosphatase 1 regulatory subunit 15B)
- PEX26 (peroxisomal biogenesis factor 26)
- YIPF4 (Yip1 domain family member 4)

Weak evidence from PAR-CLIP, PMID 23592263 (56):
- NSUN4 (NOP2/Sun RNA methyltransferase 4)
- TMEM109 (transmembrane protein 109)
- CRTAP (cartilage associated protein)
- RAI1 (retinoic acid induced 1)
- TPI1 (triosephosphate isomerase 1)
- DPM2 (dolichyl-phosphate mannosyltransferase subunit 2, regulatory)
- PPM1H (protein phosphatase, Mg2+/Mn2+ dependent 1H)
- ATXN1L (ataxin 1 like)
- TIPE3 (TNF alpha induced protein 8 like 3)
- EEF1A1 (eukaryotic translation elongation factor 1 alpha 1)
- PDE7B (phosphodiesterase 7B)
- DPH2 (diphthamide biosynthesis 2)
- CYP4A11 (cytochrome P450 family 4 subfamily A member 11)
- LY6E (lymphocyte antigen 6 family member E)
- REPIN1 (replication initiator 1)
- TP53 (tumor protein p53)
- ASB16 (ankyrin repeat and SOCS box containing 16)
- SAR1B (secretion associated Ras related GTPase 1B)
- SIRPG (signal regulatory protein gamma)
- CELF1 (CUGBP Elav-like family member 1)
- ALKBH5 (alkB homolog 5, RNA demethylase)
- CREBRF (CREB3 regulatory factor)
- EPHB2 (EPH receptor B2)
- ZNF557 (zinc finger protein 557)
- RNF41 (ring finger protein 41)
- WNT7B (Wnt family member 7B)
- BTG2 (BTG anti-proliferation factor 2)
- TAF1D (TATA-box binding protein associated factor, RNA polymerase I subunit D)
- ARSK (arylsulfatase family member K)
- TOMM20 (translocase of outer mitochondrial membrane 20)
- FASTK (Fas activated serine/threonine kinase)
- TSPAN1 (tetraspanin 1)
- RPS24 (ribosomal protein S24)
- TEAD1 (TEA domain transcription factor 1)
- CFL2 (cofilin 2)
- LNPK (lunapark, ER junction formation factor)
- CAMK2A (calcium/calmodulin dependent protein kinase II alpha)
- ETF1 (eukaryotic translation termination factor 1)
- ZMAT5 (zinc finger matrin-type 5)
- RAC1 (Rac family small GTPase 1)
- HDLBP (high density lipoprotein binding protein)
- ZNF609 (zinc finger protein 609)
- ZNF710 (zinc finger protein 710)
- PITPNM3 (PITPNM family member 3)
- STOML3 (stomatin like 3)
- DPYSL5 (dihydropyrimidinase like 5)
- LETMD1 (LETM1 domain containing 1)
- LCLAT1 (lysocardiolipin acyltransferase 1)
- ZSCAN29 (zinc finger and SCAN domain containing 29)
- PLA2G2F (phospholipase A2 group IIF)
- C3orf80 (chromosome 3 open reading frame 80)
- CYP4A22 (cytochrome P450 family 4 subfamily A member 22)
- NECAP1 (NECAP endocytosis associated 1)
- JADE2 (jade family PHD finger 2)
- KIAA0513 (KIAA0513)
- ASXL1 (ASXL transcriptional regulator 1)

Weak evidence from PAR-CLIP, PMID 26701625 (30):
ARL4C, CALM3, CAPN15, CDCP1, CFL1, COL18A1, COL1A1, ESS2, FOXK1, FSCN1, GPR107, GTF3C1, HIC2, HNRNPA0, KLHDC10, LASP1, MCL1, MCM5, MLF2, NACC1, NR6A1, NRGN, PLAGL2, POLR2F, S100A16,
TBL3, TK1, TOB2, ZNF471, ZNF740

Weak evidence from PAR-CLIP, PMID 27292025 (14):
- BLOC1S4 (biogenesis of lysosomal organelles complex 1 subunit 4)
- C21orf58 (chromosome 21 open reading frame 58)
- CGNL1 (cingulin like 1)
- CSE1L (chromosome segregation 1 like)
- DPPA4 (developmental pluripotency associated 4)
- IL31RA (interleukin 31 receptor A)
- KLF13 (KLF transcription factor 13)
- MYOM2 (myomesin 2)
- NDUFB11 (NADH:ubiquinone oxidoreductase subunit B11)
- NF2 (NF2, moesin-ezrin-radixin like (MERLIN) tumor suppressor)
- POFUT3 (protein O-fucosyltransferase 3)
- S100A11 (S100 calcium binding protein A11)
- SURF4 (surfeit 4)
- USP6NL (USP6 N-terminal like)

microRNA: hsa-miR-4736
